CREB1 signaling is predicted to be altered by ID
Early-Life Neuronal-Specific Iron Deficiency Alters the Adult Mouse Hippocampal Transcriptome. Amanda Barks, et al. J Nutr. 2018 Oct;148(10):1521-1528. PMC6258792, F4

CREB1 signaling is predicted to be altered by ID. (A) Thirteen genes involved in CREB1 signaling were found to be significantly downregulated in the CID hippocampus. On the basis of these gene expression changes, CREB1 activity is predicted by IPA to be significantly decreased (z score = −3.42, P < 0.001). (B) In the FID hippocampus, 7 CREB1-regulated genes were found to be significantly upregulated, which predicts a significant increase in CREB1 activity (z score = 2.61, P < 0.001). Genes outlined in bold are dysregulated in both CID and FID hippocampus. A list of definitions of gene and protein names used in this figure is included in . CID, chronically iron deficient; CREB1, cAMP response element-binding protein 1; FID, formerly iron deficient; ID, iron deficiency; IPA, Ingenuity Pathway Analysis.

Candidate Homo sapiens genes, from OCR of the figure and alias matching: CEBPB, EGR1, BTG2, EGR2, BDNF, EGR4, CREB1, ARC, FOS, PTGS2, PDYN, JUNB, NR4A1, KLF5
Candidate Mus musculus genes, from OCR of the figure and alias matching: Cebpb, Egr1, Btg2, Egr2, Bdnf, Egr4, Creb1, Arc, Fos, Ptgs2, Fosb, Pdyn, Junb, Nr4a1, Klf5
